L-serine biosynthesis in Dictyostelium discoideum (Social amoeba)

Class: Amino-acid biosynthesis

Sub-pathway: L-serine from 3-phospho-D-glycerate
Step 1 of 3: D-3-phosphoglycerate dehydrogenase, gene serA, UniProt Q54UH8, EC 1.1.1.95, 1.1.1.399
  (2R)-3-phosphoglycerate + NAD(+) = 3-phosphooxypyruvate + NADH + H(+) [RHEA:12641]
  (R)-2-hydroxyglutarate + NAD(+) = 2-oxoglutarate + NADH + H(+) [RHEA:49612]
Step 2 of 3: Probable phosphoserine aminotransferase, gene serC, UniProt Q55CQ6, EC 2.6.1.52
  O-phospho-L-serine + 2-oxoglutarate = 3-phosphooxypyruvate + L-glutamate [RHEA:14329]
  4-(phosphooxy)-L-threonine + 2-oxoglutarate = (R)-3-hydroxy-2-oxo-4-phosphooxybutanoate + L-glutamate [RHEA:16573]
  Cofactors: pyridoxal 5'-phosphate
